MNXR120536: reaction in the MetaNetX namespace

Reaction: 3 S-adenosyl-L-homocysteine + (2S)-3-[(2S)-3,5-dioxo-4-[(2E,4R,6R,8E,10E,12E)-4,6,12-trimethyltetradeca-2,8,10,12-tetraenoyl]pyrrolidin-2-yl]-2-hydroxy-2-methylpropanoate + diphosphate + 8 CO2 + 8 NADP(+) + 8 CoA + AMP + 6 H2O = 8 malonyl-CoA + 3 S-adenosyl-L-methionine + 10 H(+) + 4-hydroxy-4-methyl-L-glutamic acid + ATP + 8 NADPH
Mass and charge balanced.
Compounds:
- S-adenosyl-L-homocysteine (MNXM1102167; chebi:57856), C14H20N6O5S, charge 0, SMILES NC1=NC=NC2=C1N=CN2[C@@H]1O[C@H](CSCC[C@H]([NH3+])C(=O)[O-])[C@@H](O)[C@H]1O
- (2S)-3-[(2S)-3,5-dioxo-4-[(2E,4R,6R,8E,10E,12E)-4,6,12-trimethyltetradeca-2,8,10,12-tetraenoyl]pyrrolidin-2-yl]-2-hydroxy-2-methylpropanoate (MNXM1129005; chebi:167907), C25H33NO6, charge -2, SMILES C/C=C(C)/C=C/C=C/C[C@@H](C)C[C@@H](C)/C=C/C(=O)[C-]1C(=O)N[C@@H](C[C@](C)(O)C(=O)[O-])C1=O
- diphosphate (MNXM11; chebi:33019), HO7P2, charge -3, SMILES [H]OP(=O)([O-])OP(=O)([O-])[O-]
- CO2 (MNXM13; chebi:16526), CO2, charge 0, SMILES O=C=O
- NADP(+) (MNXM5; chebi:58349), C21H25N7O17P3, charge -3, SMILES NC(=O)C1=CC=C[N+]([C@@H]2O[C@H](COP(=O)([O-])OP(=O)([O-])OC[C@H]3O[C@@H](N4C=NC5=C4N=CN=C5N)[C@H](OP(=O)([O-])[O-])[C@@H]3O)[C@@H](O)[C@H]2O)=C1
- CoA (MNXM727276; chebi:57287), C21H32N7O16P3S, charge -4, SMILES CC(C)(COP(=O)([O-])OP(=O)([O-])OC[C@H]1O[C@@H](N2C=NC3=C2N=CN=C3N)[C@H](O)[C@@H]1OP(=O)([O-])[O-])[C@@H](O)C(=O)NCCC(=O)NCCS
- AMP (MNXM728294; chebi:456215), C10H12N5O7P, charge -2, SMILES NC1=NC=NC2=C1N=CN2[C@@H]1O[C@H](COP(=O)([O-])[O-])[C@@H](O)[C@H]1O
- H2O (WATER; mnx:WATER), H2O, charge 0, SMILES [H]O[H]
- malonyl-CoA (MNXM1106093; chebi:57384), C24H33N7O19P3S, charge -5, SMILES CC(C)(COP(=O)([O-])OP(=O)([O-])OC[C@H]1O[C@@H](N2C=NC3=C2N=CN=C3N)[C@H](O)[C@@H]1OP(=O)([O-])[O-])[C@@H](O)C(=O)NCCC(=O)NCCSC(=O)CC(=O)[O-]
- S-adenosyl-L-methionine (MNXM1363767; chebi:59789), C15H23N6O5S, charge 1, SMILES C[S+](CC[C@H]([NH3+])C(=O)[O-])C[C@H]1O[C@@H](N2C=NC3=C2N=CN=C3N)[C@H](O)[C@@H]1O
- H(+) (MNXM1; mnx:PROTON), H, charge 1, SMILES [H+]
- 4-hydroxy-4-methyl-L-glutamic acid (MNXM37499; chebi:194201), C6H11NO5, charge 0, SMILES CC(O)(C[C@H](N)C(=O)O)C(=O)O
- ATP (MNXM3; chebi:30616), C10H12N5O13P3, charge -4, SMILES NC1=NC=NC2=C1N=CN2[C@@H]1O[C@H](COP(=O)([O-])OP(=O)([O-])OP(=O)([O-])[O-])[C@@H](O)[C@H]1O
- NADPH (MNXM738702; chebi:57783), C21H26N7O17P3, charge -4, SMILES NC(=O)C1=CN([C@@H]2O[C@H](COP(=O)([O-])OP(=O)([O-])OC[C@H]3O[C@@H](N4C=NC5=C4N=CN=C5N)[C@H](OP(=O)([O-])[O-])[C@@H]3O)[C@@H](O)[C@H]2O)C=CC1
EC numbers: 2.3.1

The same reaction in each source database:
- MetaCyc RXN-16959: 4-hydroxy-4-methyl-L-glutamate + ATP + 11 H+ + 8 malonyl-CoA + 8 NADPH + 3 S-adenosyl-L-methionine => Dieckmann product 2 + AMP + 8 CO2 + 8 coenzyme A + diphosphate + 6 H2O + 8 NADP+ + 3 S-adenosyl-L-homocysteine
